Organism: Mus musculus
Source: miRTarBase
Content: experimentally tested microRNA to target interactions; genes are those of the organism named

Weak evidence from HITS-CLIP, PMID 19536157 (1):
Rara

Weak evidence from HITS-CLIP, PMID 21258322 (1):
- Ddo (D-aspartate oxidase)

Weak evidence from HITS-CLIP, PMID 23142080 (2):
Flrt3, Zfp92

Weak evidence from HITS-CLIP, PMID 23597149 (1):
Kif1a

Weak evidence from HITS-CLIP, PMID 25083871 (5):
- Cd300a (CD300A molecule)
- Cytip (cytohesin 1 interacting protein)
- Mkrn2os (makorin, ring finger protein 2, opposite strand)
- Sox11 (SRY (sex determining region Y)-box 11)
- Adsl (adenylosuccinate lyase)

microRNA: mmu-miR-653-5p
